microRNA: mmu-miR-590-3p
Species: Mus musculus
Database: miRTarBase
Content: experimentally tested microRNA to target interactions; genes are those of the organism named

Weak evidence from HITS-CLIP, PMID 19536157 (1):
Nup133

Weak evidence from HITS-CLIP, PMID 21258322 (5):
- Cxcr2 (C-X-C motif chemokine receptor 2)
- Enpp4 (ectonucleotide pyrophosphatase/phosphodiesterase 4)
- Ergic2 (ERGIC and golgi 2)
- Kcnc1 (potassium voltage gated channel, Shaw-related subfamily, member 1)
- Pi15 (peptidase inhibitor 15)

Weak evidence from HITS-CLIP, PMID 23142080 (22):
- Atxn3 (ataxin 3)
- B3galt5 (UDP-Gal:betaGlcNAc beta 1,3-galactosyltransferase, polypeptide 5)
- Cwc25 (CWC25 spliceosome-associated protein)
- Dlgap4 (DLG associated protein 4)
- Gpr82 (G protein-coupled receptor 82)
- Msi2 (musashi RNA-binding protein 2)
- Neu1 (neuraminidase 1)
- Nsd2 (nuclear receptor binding SET domain protein 2)
- Nyap2 (neuronal tyrosine-phophorylated phosphoinositide 3-kinase adaptor 2)
- Parp3 (poly (ADP-ribose) polymerase family, member 3)
- Pax9 (paired box 9)
- Rnf150 (ring finger protein 150)
- Sash1 (SAM and SH3 domain containing 1)
- Scaf11 (SR-related CTD-associated factor 11)
- Stk3 (serine/threonine kinase 3)
- Tcf23 (transcription factor 23)
- Ttn (titin)
- Veph1 (ventricular zone expressed PH domain-containing 1)
- Vldlr (very low density lipoprotein receptor)
- Ywhaz (tyrosine 3-monooxygenase/tryptophan 5-monooxygenase activation protein, zeta polypeptide)
- Zfp959 (zinc finger protein 959)
- Znrf1 (zinc and ring finger 1)

Weak evidence from HITS-CLIP, PMID 23597149 (2):
- Pigyl (phosphatidylinositol glycan anchor biosynthesis, class Y-like)
- Zfp871 (zinc finger protein 871)

Weak evidence from HITS-CLIP, PMID 25083871 (28):
Hexim1, Ddx4, Rragb, Fsd1l, Tmem278, Xrn2, Trappc13, F3, Pde8b, Ank, Pip4k2a, Thoc2, Cers3, Maf, Efna5, Snx27, Ep300, Nfib, Gemin8, Impg2, Fam228a, Csgalnact2, Igf2bp3, Tat, Cpox,
Slf2, B3gat1, Mal
